A KEGG ortholog group

[Pathways]
Wnt signaling pathway (map04310)
Hippo signaling pathway (map04390)
Cadherin signaling (map04519)
Signaling pathways regulating pluripotency of stem cells (map04550)
Cushing syndrome (map04934)
Alzheimer disease (map05010)
Pathways of neurodegeneration - multiple diseases (map05022)
Human papillomavirus infection (map05165)
Pathways in cancer (map05200)
Colorectal cancer (map05210)
Endometrial cancer (map05213)
Basal cell carcinoma (map05217)
Breast cancer (map05224)
Hepatocellular carcinoma (map05225)
Gastric cancer (map05226)

[Diseases]
Hepatocellular carcinoma (H00048)
Caudal duplication anomaly (H00934)
Medulloblastoma (H01667)
Craniometadiaphyseal osteosclerosis with hip dysplasia (H03080)

[Functional classification]
KEGG Orthology (KO) > Brite Hierarchies > Protein families: metabolism > Protein phosphatases and associated proteins
Protein phosphatases and associated proteins > Protein serine/threonine phosphatases > Phosphoprotein phosphatases (PPPs) > Protein phosphatase-1 > PP1-interacting proteins (PIPs)

Name of this ortholog: axin 1
KEGG ortholog K02157
Symbol: AXIN1

[Genes in model organisms]
Homo sapiens (human): AXIN1
Mus musculus (house mouse): Axin1
Drosophila melanogaster (fruit fly): Axn
Caenorhabditis elegans (nematode): pry-1
Rattus norvegicus (rat): Axin1
Danio rerio (zebrafish): axin1

[References]
Zeng L et al. The mouse Fused locus encodes Axin, an inhibitor of the Wnt signaling pathway that regulates embryonic axis formation. Cell 90:181-92 (1997) PMID:9230313
Luo W and Lin SC. Axin: a master scaffold for multiple signaling pathways. Neurosignals 13:99-113 (2004) doi:10.1159/000076563
Willert K et al. A Drosophila Axin homolog, Daxin, inhibits Wnt signaling. Development 126:4165-73 (1999)
